EC 4.2.3.152: 2-epi-5-epi-valiolone synthase (BRENDA)
Reaction: alpha-D-sedoheptulopyranose 7-phosphate = 2-epi-5-epi-valiolone + phosphate
Class: Lyases > Carbon-oxygen lyases > Acting on phosphates
Synonyms: AbcC, AcbC, C7-cyclitol synthase, CetA, EVS, SalQ, sedoheptulose 7-phosphate cyclase, SH7PC, ValA
MetaCyc pathways: gadusol biosynthesis; validamycin biosynthesis

Protein in Streptomyces albus: salQ (A8D7K2) [Choi 2008]
Natural substrates and products in Streptomyces albus: D-sedoheptulose 7-phosphate -> 2-epi-5-epi-valiolone + phosphate (the enzyme is involved in biosynthesis of 2-epi-5-epi-valiolone a precursor in the biosynthesis of C7N-aminocyclitol-containing natural products, such as validamycin and acarbose) [Choi 2008]
Substrates and products in Streptomyces albus: D-sedoheptulose 7-phosphate -> 2-epi-5-epi-valiolone + phosphate (SalQ has high specificity for sedoheptulose 7-phosphate as substrate. No activity with D-glucose 6-phosphate, D-fructose 6-phosphate, D-mannose 6-phosphate, 3-deoxy-D-arabino-heptulosonate 7-phosphate and D-ribose 5-phosphate) [Choi 2008]; no substrates: amino 3-deoxy-D-arabino-heptulosonate 7-phosphate, 3-deoxy-D-arabino-heptulosonate 7-phosphate, glucose 6-phosphate, fructose 6-phosphate, mannose 6-phosphate, and ribose 5-phosphate [Choi 2008]; sedoheptulose 7-phosphate -> 2-epi-5-epi-valiolone + phosphate [Choi 2008]
Function in Streptomyces albus: physiological function (the enzyme is involved in biosynthesis of 2-epi-5-epi-valiolone a precursor in the biosynthesis of C7N-aminocyclitol-containing natural products, such as validamycin and acarbose) [Choi 2008]
Subunits in Streptomyces albus: x * 50550, polyhistidine-tagged protein, SDS-PAGE [Choi 2008]; x * 50500, SDS-PAGE, His-tagged recombinant protein [Choi 2008]
Molecular weight in Streptomyces albus: 50500 Da (x * 50500, SDS-PAGE, His-tagged recombinant protein) [Choi 2008]; 50550 Da (x * 50550, polyhistidine-tagged protein, SDS-PAGE) [Choi 2008]
pH optimum in Streptomyces albus: 7.5 (assay at) [Choi 2008]
Temperature optimum in Streptomyces albus: 30 °C (assay at) [Choi 2008]
Cloning in Streptomyces albus: expression in Escherichia coli [Choi 2008]; overexpressed in Escherichia coli [Choi 2008]
Names used in Streptomyces albus: SalQ [Choi 2008]

Protein in Actinoplanes sp.: acbC (Q9ZAE9) [Stratmann 1999]
Natural substrates and products in Actinoplanes sp.: D-sedoheptulose 7-phosphate -> 2-epi-5-epi-valiolone + phosphate (the cyclization product, 2-epi-5-epi-valiolone is a precursor of the valienamine moiety of acarbose) [Stratmann 1999]
Substrates and products in Actinoplanes sp.: D-sedoheptulose 7-phosphate -> 2-epi-5-epi-valiolone + phosphate (no activity with ido-heptulose 7-phosphate) [Stratmann 1999]
Cofactors in Actinoplanes sp.: NAD+ (assay buffer contains NAD+) [Stratmann 1999]
Metals and ions in Actinoplanes sp.: Co2+ (assay bufer contains Co2+) [Stratmann 1999]
pH optimum in Actinoplanes sp.: 7.5 (assay at) [Stratmann 1999]
Temperature optimum in Actinoplanes sp.: 30 °C (assay at) [Stratmann 1999]
Storage in Actinoplanes sp.: -20°C, AcbC extract can be stored for 3 months without major loss of activity [Stratmann 1999]
Cloning in Actinoplanes sp.: overexpressed heterologously in Streptomyces lividans 66 [Stratmann 1999]
Names used in Actinoplanes sp.: AbcC [Stratmann 1999]; C7-cyclitol synthase [Stratmann 1999]

Protein in Actinomyces sp.: cetA (A1YPR2) [Wu 2007]
Natural substrates and products in Actinomyces sp.: D-sedoheptulose 7-phosphate -> 2-epi-5-epi-valiolone + phosphate (the product 2-epi-5-epi-valiolone is a precursor in the biosynthesis of the cetoniacytones) [Wu 2007]
Substrates and products in Actinomyces sp.: D-sedoheptulose 7-phosphate -> 2-epi-5-epi-valiolone + phosphate [Wu 2007]
Cofactors in Actinomyces sp.: NAD+ (assay buffer contains NAD+) [Wu 2007]
Metals and ions in Actinomyces sp.: Co2+ (assay bufer contains Co2+) [Wu 2007]
Function in Actinomyces sp.: physiological function (the product 2-epi-5-epi-valiolone is a precursor in the biosynthesis of the cetoniacytones) [Wu 2007]
Cloning in Actinomyces sp.: expression in Escherichia coli [Wu 2007]
Names used in Actinomyces sp.: CetA [Wu 2007]

Protein in Streptomyces hygroscopicus: valA (H2K887) [Kean 2014]
Natural substrates and products in Streptomyces hygroscopicus: D-sedoheptulose 7-phosphate -> 2-epi-5-epi-valiolone + phosphate [Kean 2014]
Crystal structure in Streptomyces hygroscopicus: 2.1 A resolution crystal structure of ValA in complex with NAD+ and Zn2+, hanging drop method at 4°C [Kean 2014]
Names used in Streptomyces hygroscopicus: sedoheptulose 7-phosphate cyclase [Kean 2014]; SH7PC [Kean 2014]; ValA [Kean 2014]

Protein in Streptomyces albus ATCC 21838: salQ (A8D7K2) [Choi 2008]
Natural substrates and products in Streptomyces albus ATCC 21838: D-sedoheptulose 7-phosphate -> 2-epi-5-epi-valiolone + phosphate (the enzyme is involved in biosynthesis of 2-epi-5-epi-valiolone a precursor in the biosynthesis of C7N-aminocyclitol-containing natural products, such as validamycin and acarbose) [Choi 2008]
Substrates and products in Streptomyces albus ATCC 21838: D-sedoheptulose 7-phosphate -> 2-epi-5-epi-valiolone + phosphate (SalQ has high specificity for sedoheptulose 7-phosphate as substrate. No activity with D-glucose 6-phosphate, D-fructose 6-phosphate, D-mannose 6-phosphate, 3-deoxy-D-arabino-heptulosonate 7-phosphate and D-ribose 5-phosphate) [Choi 2008]; no substrates: amino 3-deoxy-D-arabino-heptulosonate 7-phosphate, 3-deoxy-D-arabino-heptulosonate 7-phosphate, glucose 6-phosphate, fructose 6-phosphate, mannose 6-phosphate, and ribose 5-phosphate [Choi 2008]; sedoheptulose 7-phosphate -> 2-epi-5-epi-valiolone + phosphate [Choi 2008]

Protein in Trichormus variabilis: studied in [Spence 2013]
Function in Trichormus variabilis: malfunction (in-frame complete deletion of the 2-epi-5-epi-valiolone synthase gene has little effect on in vivo production of shinorine. Complete segregation of the 2-epi-5-epi-Valiolone synthase gene deletion mutant proves difficult and is achieved only when the mutant is grown in the dark and in a medium supplemented with fructose. The segregated mutant shows a striking colour change from native bluegreen to pale yellow-green, corresponding to substantial loss of the photosynthetic pigment phycocyanin, as evinced by combinations of absorbance and emission spectra. Transcriptional analysis of the mutant grown in the presence of fructose under dark or light conditions reveals downregulation of the cpcA gene that encodes the alpha subunit of phycocyanin, whereas the gene encoding nblA, a protease chaperone essential for phycobilisome degradation, is not expressed) [Spence 2013]; metabolism (2-epi-5-epi-valiolone synthase activity is essential for maintaining phycobilisome composition in the cyanobacterium Anabaena variabilis ATCC 29413 when grown in the presence of a carbon source) [Spence 2013]
Names used in Trichormus variabilis: EVS [Spence 2013]

Protein in Actinomyces sp. Lu 9419: cetA (A1YPR2) [Wu 2007]
Natural substrates and products in Actinomyces sp. Lu 9419: D-sedoheptulose 7-phosphate -> 2-epi-5-epi-valiolone + phosphate (the product 2-epi-5-epi-valiolone is a precursor in the biosynthesis of the cetoniacytones) [Wu 2007]
Substrates and products in Actinomyces sp. Lu 9419: D-sedoheptulose 7-phosphate -> 2-epi-5-epi-valiolone + phosphate [Wu 2007]

Protein in Actinoplanes sp. 50/110: acbC (Q9ZAE9) [Stratmann 1999]
Natural substrates and products in Actinoplanes sp. 50/110: D-sedoheptulose 7-phosphate -> 2-epi-5-epi-valiolone + phosphate (the cyclization product, 2-epi-5-epi-valiolone is a precursor of the valienamine moiety of acarbose) [Stratmann 1999]
Substrates and products in Actinoplanes sp. 50/110: D-sedoheptulose 7-phosphate -> 2-epi-5-epi-valiolone + phosphate (no activity with ido-heptulose 7-phosphate) [Stratmann 1999]

Protein in Streptomyces hygroscopicus 5008: valA (H2K887) [Kean 2014]
Natural substrates and products in Streptomyces hygroscopicus 5008: D-sedoheptulose 7-phosphate -> 2-epi-5-epi-valiolone + phosphate [Kean 2014]

References:
[Choi 2008] Choi, W.S.; Wu, X.; Choeng, Y.H.; Mahmud, T.; Jeong, B.C.; Lee, S.H.; Chang, Y.K.; Kim, C.J.; Hong, S.K. Genetic organization of the putative salbostatin biosynthetic gene cluster including the 2-epi-5-epi-valiolone synthase gene in Streptomyces albus ATCC 21838 (2008), Appl. Microbiol. Biotechnol., 80, 637-645.
[Kean 2014] Kean, K.M.; Codding, S.J.; Asamizu, S.; Mahmud, T.; Karplus, P.A. Structure of a sedoheptulose 7-phosphate cyclase: ValA from Streptomyces hygroscopicus (2014), Biochemistry, 53, 4250-4260.
[Wu 2007] Wu, X.; Flatt, P.M.; Schlörke, O.; Zeeck, A.; Dairi, T.; Mahmud, T. A comparative analysis of the sugar phosphate cyclase superfamily involved in primary and secondary metabolism (2007), Chembiochem, 8(2), 239-248.
[Stratmann 1999] Stratmann, A.; Mahmud, T.; Lee, S.; Distler, J.; Floss, H.G.; Piepersberg, W. The AcbC protein from Actinoplanes species is a C7-cyclitol synthase related to 3-dehydroquinate synthases and is involved in the biosynthesis of the alpha-glucosidase inhibitor acarbose (1999), J. Biol. Chem., 274, 10889-10896.
[Spence 2013] Spence, E.; Bryan, S.J.; Lisfi, M.; Cullum, J.; Dunlap, W.C.; Shick, J.M.; Mullineaux, C.W.; Long, P.F. 2-epi-5-epi-Valiolone synthase activity is essential for maintaining phycobilisome composition in the cyanobacterium Anabaena variabilis ATCC 29413 when grown in the presence of a carbon source (2013), Photosynth. Res., 116, 33-43.